alpha-D-Glc-(1->6)-alpha-D-Glc-(1->4)-alpha-D-Gal-(1->3)-alpha-D-GlcNAc-PP-undecaprenol (cpd47468) in ModelSEED biochemistry

formula C81H133NO27P2, charge -2, mass 1614.88; SMILES CC(=O)N[C@H]1[C@@H](OP(=O)([O-])OP(=O)([O-])OC/C=C(/C)CC/C=C(/C)CC/C=C(/C)CC/C=C(/C)CC/C=C(/C)CC/C=C(/C)CC/C=C(/C)CC/C=C(/C)CC/C=C(/C)CC/C=C(/C)CCC=C(C)C)O[C@H](CO)[C@@H](O)[C@@H]1O[C@H]1O[C@H](CO)[C@H](O[C@H]2O[C@H](CO[C@H]3O[C@H](CO)[C@@H](O)[C@H](O)[C@H]3O)[C@@H](O)[C@H](O)[C@H]2O)[C@H](O)[C@H]1O; InChIKey OLTTWZWIJSXDOK-WJPNZHLSSA-L

Synonyms: alpha-D-glucopyranosyl-(1->6)-alpha-D-glucopyranosyl-(1->4)-alpha-D-galactopyranosyl-(1->3)-N-acetyl-alpha-D-glucosaminyl-diphospho-ditrans,octacis-undecaprenol

MetaCyc CPD-23799

Formed in:
- UDP-glucose + alpha-D-Glc-(1->4)-alpha-D-Gal-(1->3)-alpha-D-GlcNAc-diphospho-ditrans,octacis-undecaprenol <=> UDP + H+ + alpha-D-Glc-(1->6)-alpha-D-Glc-(1->4)-alpha-D-Gal-(1->3)-alpha-D-GlcNAc-PP-undecaprenol (rxn59800)
Consumed in:
- UDP-N-acetylglucosamine + alpha-D-Glc-(1->6)-alpha-D-Glc-(1->4)-alpha-D-Gal-(1->3)-alpha-D-GlcNAc-PP-undecaprenol <=> UDP + H+ + alpha-D-Glc-(1->6)-alpha-D-Glc-(1->4)-[beta-D-GlcNAc-(1->3)]-alpha-D-GalNAc-(1->3)-alpha-D-GlcNAc-PP-undecaprenol (rxn60564)